Pathway figure: Key Role of the WNT/Beta-Catenin Pathway in Metabolic Reprogramming in Cancers under Normoxic Conditions
Paper: The Key Role of the WNT/β-Catenin Pathway in Metabolic Reprogramming in Cancers under Normoxic Conditions. Alexandre Vallée, et al. Cancers (Basel). 2021 Nov;13(21):5557. PMC8582658, F3
Text mining of the figure suggests these Homo sapiens genes: PDK1, PDK2, LRP6, LRP5, CTNNB1, CCND1, LDHA, STAT3
Text mining of the figure suggests these Mus musculus genes: Pdk1, Pdk2, Lrp6, Lrp5, Ctnnb1, Ccnd1, Myc, Ldha, Stat3

Caption: The WNT/β-catenin pathway and its different actions in cancer processes. The WNT plays a major role in cancer processes by interacting with the STAT3 pathway, leading to tumor growth, by stimulating cyclin D1 and c-Myc, responsible for cell proliferation and then for the glutaminolysis mechanism responsible for the nucleotide synthesis. β-catenin directly activates RTK, which in turn stimulates the PI3K/Akt pathway leading to the inactivation of the GSK-3β, a major inhibitor of β-catenin. Activated Akt stimulates MMP-2 and MMP-9, which are responsible for the invasiveness. The double action of β-catenin and the PI3K/Akt pathway for the activation of the HIF-1α enhances the stimulation of the PDK, which in turn inactivates the PDH and stops the TCA cycle. The TCA cycle arrest leads to lipid synthesis and protein accumulation in cancers. Moreover, LDH-1 is directly responsible for the production of lactate and its translocation over the cell by MCT-1, which in turn stimulates angiogenesis. Abbreviations: GSK: glycogen synthase kinase, HIF: hypoxic inducible factor, RTK: tyrosine kinase receptor, LDH: lactate dehydrogenase, PDK: pyruvate dehydrogenase kinase, TCA: tricarboxylic cycle, MCT: monocarboxylate transporter.
